Disorders of folate metabolism and transport
Organism: Homo sapiens. WikiPathways WP4259.
Classified as: vitamin metabolic disorder; hepatocyte; vitamin B12 deficiency; cerebral folate receptor alpha deficiency; disease pathway; methylenetetrahydrofolate reductase deficiency pathway; glutamate formiminotransferase deficiency; megaloblastic anemia; central nervous system neuron; folate metabolic pathway

Folates play an essential role in one-carbon methyl transfer reactions, mediating several biological processes (e.g. DNA synthesis, epigentics by methylation, embryonic central nervous system development, cata-/anabolism of amino acids, and anabolism of thymidines, purines, and neurotransmitters. The biologically active folic acid derivative is 5,6,7,8-tetrahydrofolate (THF). Dietary folate is absorbed in the intestine, and stored in the liver for few months. [rephrased from chapter 10 of Blau et al, ISBN 3642403360 (978-3642403361)]. 

For more detail on MTHFR deficiency, please visit WP4288.

How the pathway is wired:
- Intestines leads to Folic acid (dashed line)
- Folic acid -- Folic acid (catalysed by SLC46A1; linked disease: Heriditary folate malabsorption)
- Folic acid is converted to DHF (catalysed by DHFR; linked disease: DHFR deficiency; PMID 30587505)
- DHF is converted to THF (catalysed by DHFR; PMID 30587505)
- THF is converted to qDHF (catalysed by QDPR; linked disease: QDPRD; PMID 30587505)
- THF + serine is converted to 5,10-Methylene-THF + glycine (catalysed by SHMT (SHMT2), MTHFD1, SHMT1; linked disease: NEDCASB; Rhea 15483; PMID 30587505)
- THF + N-formimidoyl-L-glutamate is converted to 5-formimino-THF + L-glutamic acid (catalysed by FTCD; linked disease: FIGLU-uria; Rhea 15099)
- qDHF is converted to 7.8-dihydropterin + iminium ion (PMID 30587505)
- 7.8-dihydropterin is converted to p-amino-benzoyl-polyglutamate + formaldehyde (PMID 30587505)
- 5,10-Methylene-THF + dUMP is converted to DHF + dTMP (catalysed by TS (TYMS); Rhea 12105)
- 5,10-Methylene-THF is converted to 5-Methyl-THF (catalysed by MTHFR; linked disease: MTHFR deficiency)
- 5-Methyl-THF + Homocysteine + Vitamin B12 is converted to THF + Methionine (catalysed by MS (MTR))
- 5-Methyl-THF -- 5-Methyl-THF (catalysed by SLC19A1; linked disease: Reduced folate carrier deficiency; Rhea 60461)
- 5-Methyl-THF -- 5-Methyl-THF (catalysed by FOLR1; linked disease: Folate receptor alpha deficiency)
- 5-formimino-THF is converted to 5,10-Methenyl-THF + NH₄⁺ (catalysed by FTCD; linked disease: FIGLU-uria; Rhea 22737)
- 5,10-Methenyl-THF <=> 10-Formyl-THF (catalysed by (MTHFD1, MTHFCH, MTHFD2, MTHFD2L); Rhea 23703)
- 5,10-Methenyl-THF + GAR is converted to THF + Formyl-GAR (catalysed by GARTF)
- 5,10-Methenyl-THF is converted to 5-Formyl-THF (catalysed by SHMT1; Rhea 10490; PMID 30587505)
- 5,10-Methenyl-THF <=> 5,10-Methylene-THF (catalysed by MTHFD1; linked disease: MTHFD1 deficiency)
- 10-Formyl-THF is converted to THF + CO₂ (catalysed by ALDH1L1, ALDH1L2; linked disease: FTHFDH; Rhea 10181)
- 10-Formyl-THF + AICAR is converted to THF + FAICAR (catalysed by AICART (ATIC); linked disease: ATIC Deficiency)
- 10-Formyl-THF <=> 5-Formyl-THF (catalysed by FTHFI)
- THF -- THF
- 5-Formyl-THF is converted to 5,10-Methenyl-THF (catalysed by MTHFS; linked disease: MTHFS deficiency; Rhea 10489; PMID 30587505)
- FAICAR leads to [Purine metabolism]
- dTMP leads to [Pyrimidine metabolism]
- Formyl-GAR leads to AICAR (dashed line)
- MTHFD1 leads to MTHFD1 deficiency
- Methionine is converted to SAM
- SAM is converted to SAH + ([DNA methylation], [Protein methylation])
- SAH is converted to Homocysteine

Members (19): MTHFD1, QDPR, SHMT1, GART, MTHFS, SLC46A1, FOLR1, ATIC, TYMS, ALDH1L1, MTR, SHMT2, FTCD, DHFR, MTHFR, SLC19A1, ALDH1L2, MTHFD2, MTHFD2L

Compounds: SAM (CHEBI:67040), serine (CHEBI:17115), THF (CHEBI:20506), 5-Methyl-THF (CHEBI:15641), NH₄⁺ (CHEBI:28938), L-glutamic acid (CHEBI:16015), SAH (CHEBI:16680), CO₂ (CHEBI:16526), glycine (CHEBI:15428), N-formimidoyl-L-glutamate (CHEBI:58928), Homocysteine (CHEBI:17230), DHF (CHEBI:15633), Methionine (CHEBI:16643), Folic acid (CHEBI:27470), 5,10-Methylene-THF (CHEBI:1989), Vitamin B12 (CHEBI:30411), 5-formimino-THF (CHEBI:15639), 5,10-Methenyl-THF (CHEBI:15638), GAR (CHEBI:18349), Formyl-GAR (CHEBI:18272), AICAR (CHEBI:2030), FAICAR (CHEBI:18381), 10-Formyl-THF (CHEBI:15637), 5-Formyl-THF (CHEBI:15640), dTMP (CHEBI:17013), dUMP (CHEBI:17622), qDHF (Wikidata Q117085463), p-amino-benzoyl-polyglutamate, 7.8-dihydropterin (CHEBI:64277), iminium ion (CHEBI:35286), formaldehyde (CHEBI:1684)

Linked pathways: Pyrimidine metabolism; DNA methylation; Purine metabolism; Protein methylation
Diagram labels: Legend; Disease; Metabolite; Protein; Pathway; Conversion; Stimulation; Liver; Catalysis; spontaneous; Connection to disease; Brain
Notes on components:
- MTHFD1: Found based on EC code for MTHFCH, information in UniProt describes this reaction.
- MTHFCH: MTHFCH: methenyl-THF cyclohydrolase
- N-formimidoyl-L-glutamate: Based on Rhea, the side metabolite is not Histidine
- FOLR1: AKA Folate receptor alpha
- AICART (ATIC): AKA ATIC, PURH
- ALDH1L1: AKA FTHFD, cytosolic
- SHMT (SHMT2): AKA SHMT2; Rhea and UniProt confirm the '2' addition, whereas the Blau book chapter only mentions SHMT.
- qDHF: AKA quinoid DHF; SMILES: Nc1-n=C2NCC(CNc3ccc(cc3)C(=O)N[C@@H](CCC(O)=O)C(O)=O)N=c2C(=O)N=1
- p-amino-benzoyl-polyglutamate: Reference [PMID:30587505] does not provide info on stereochemistry
- 7.8-dihydropterin: Reference [PMID:30587505] does not provide info on stereochemistry
- SLC19A1: AKA Folate receptor alpha
- ALDH1L2: AKA FTHFD, mitochondrial
- MTHFD2: Found based on EC code for MTHFCH, information in UniProt describes this reaction.
- MTHFD2L: Found based on EC code for MTHFCH, information in UniProt describes this reaction.
Literature for components:
- p-amino-benzoyl-polyglutamate: PMID 30587505
- 7.8-dihydropterin: PMID 30587505
References:
- Yuxiang Zheng et al. (2019) Toward a better understanding of folate metabolism in health and disease J Exp Med .. PMID 30587505
- Fernando Scaglia et al. (2014) Disorders of Folate Metabolism and Transport Physician's Guide to the Diagnosis, Treatment, and Follow-Up of Inherited Metabolic diseases, chapter 10. ISBN 9783642403361